Organism: Salmonella typhi

Sub-pathway: S-methyl-5-thio-alpha-D-ribose 1-phosphate from S-methyl-5'-thioadenosine (hydrolase route)
Step 1 of 2: 5'-methylthioadenosine/S-adenosylhomocysteine nucleosidase, gene mtnN (STY0229), UniProt P60216, EC 3.2.2.9
  S-adenosyl-L-homocysteine + H2O = S-(5-deoxy-D-ribos-5-yl)-L-homocysteine + adenine [RHEA:17805]
  S-methyl-5'-thioadenosine + H2O = 5-(methylsulfanyl)-D-ribose + adenine [RHEA:13617]
  5'-deoxyadenosine + H2O => 5-deoxy-D-ribose + adenine [RHEA:29859]
  Function: Catalyzes the irreversible cleavage of the glycosidic bond in both 5'-methylthioadenosine (MTA) and S-adenosylhomocysteine (SAH/AdoHcy) to adenine and the corresponding thioribose, 5'-methylthioribose and S-ribosylhomocysteine, respectively. Also cleaves 5'-deoxyadenosine, a toxic by-product of radical S-adenosylmethionine (SAM) enzymes, into 5-deoxyribose and adenine. Thus, is required for in vivo function of the radical SAM enzymes biotin synthase and lipoic acid synthase, that are inhibited by 5'-deoxyadenosine accumulation.
  Evidence for the pathway: by sequence model

Pathway: L-methionine biosynthesis via salvage pathway (amino-acid biosynthesis) in Salmonella typhi.
